MNXR199172: reaction in the MetaNetX namespace

Reaction: 6-oxocamphor (MNXM741705) = (+)-6-exo-hydroxycamphor (MNXM741765)
Not balanced or not checked.

The same reaction in each source database:
- KEGG R13094: (+)-6-endo-Hydroxycamphor <=> Bornane-2,6-dione
- KEGG R13095: (+)-6-exo-Hydroxycamphor <=> Bornane-2,6-dione
